MetaCyc pathway: colupulone and cohumulone biosynthesis

7 reactions in ModelSEED biochemistry, ordered through shared intermediates.

1. rxn43693 | unnamed reaction | ATP + CoA + Isobutyrate <=> PPi + AMP + Isobutyryl-CoA | dG'0 -2.8 +/- 0.4 kcal/mol (eQuilibrator)
2. rxn24454 | RXN-7805.c | 3 H+ + 3 Malonyl-CoA + Isobutyryl-CoA => 4 CoA + 3 CO2 + Phlorisobutyrophenone | EC 2.3.1.156
3. rxn24459 | RXN-7812.c | DMAPP + Phlorisobutyrophenone => PPi + 4-prenylphlorisobutyrophenone | EC 2.5.1.-
4. rxn24460 | RXN-7813.c | DMAPP + 4-prenylphlorisobutyrophenone => PPi + deoxycohumulone | EC 2.5.1.-
5. rxn24456 | RXN-7809.c | O2 + H+ + deoxycohumulone => H2O + cohumulone
6. rxn41812 | unnamed reaction | DMAPP + deoxycohumulone => PPi + H+ + colupulone
7. rxn43670 | unnamed reaction | O2 + deoxycohumulone + Donor-H2 <=> H2O + Acceptor + cohumulone

Classes: Terpenophenolic Biosynthesis; Metabolic Clusters; Secondary Metabolite Biosynthesis

Contained in: superpathway of bitter acids biosynthesis